Organism: Pseudomonas aeruginosa PAO1
Location: Cytoplasmic
General function: DNA repair
Specific function: methylated-DNA-[protein]-cysteine S-methyltransferase activity, catalytic activity

Gene Ontology
Function: methylated-DNA-[protein]-cysteine S-methyltransferase activity; catalytic activity
Process: DNA repair

Protein: methylated-DNA--protein-cysteine methyltransferase O-6-alkylguanine-DNA/cysteine-protein methyltransferase (ogt, PA0995)